Pathway figure: Metabolic context of glutamate biosynthesis
Paper: Molecular mechanism of the regulation of Bacillus subtilis gltAB expression by GltC. Silvia Picossi, et al. J Mol Biol. ;365(5):1298-1313. PMC1794623, Figure 1

Caption: Metabolic context of glutamate biosynthesis. Not all enzymes of the Krebs cycle and Roc pathway are indicated. Abbreviations: GS, glutamine synthetase, GOGAT, glutamate synthase, RocG, glutamate dehydrogenase, RocD, ornithine aminotransferase, CS, citrate synthase, ACN, aconitase, IDH, isocitrate dehydrogenase, OGDH, α-ketoglutarate dehydrogenase.
